glpA, anaerobic sn-glycerol-3-phosphate dehydrogenase, large FAD/NAD(P)-binding subunit (Escherichia coli K-12)
============================================================

Lipid-related gene in the LIPID MAPS Proteome Database (LMP007621). Gene ID 946713. UniProt P0A9C0.

Synonyms: ECK2233; JW2235
Summary: The GlpABC enzyme is loosely associated with the cell membrane. [More information is available at EcoCyc: EG10391].
Catalytic Activity: sn-glycerol 3-phosphate + a quinone = glycerone phosphate + a quinol.
Cofactor: Name=FAD; Xref=ChEBI:CHEBI:57692;
Cofactor: Name=FMN; Xref=ChEBI:CHEBI:58210;
Function: Conversion of glycerol 3-phosphate to dihydroxyacetone. Uses fumarate or nitrate as electron acceptor.
Pathway: Polyol metabolism; glycerol degradation via glycerol kinase pathway; glycerone phosphate from sn-glycerol 3-phosphate (anaerobic route): step 1/1.
Similarity: Belongs to the FAD-dependent glycerol-3-phosphate dehydrogenase family. {ECO:0000305}.
Subcellular Location: Cell inner membrane; Peripheral membrane protein. Note=Loosely bound to the cytoplasmic membrane often occurring in vesicles associated with fumarate reductase.
Subunit: Composed of a catalytic GlpA/B dimer and of membrane bound GlpC.
KEGG pathways: Glycerophospholipid metabolism
BioCyc pathways: glycerol and glycerophosphodiester degradation; glycerol degradation I; glycerophosphodiester degradation
GO function: flavin adenine dinucleotide binding (IDA); FMN binding (IEA); glycerol-3-phosphate dehydrogenase activity (IDA); sn-glycerol-3-phosphate:ubiquinone-8 oxidoreductase activity (IEA)
GO process: glycerol-3-phosphate metabolic process (IEA); glycerol catabolic process (IEA)
GO component: glycerol-3-phosphate dehydrogenase complex (IEA); plasma membrane (IEA)
Domains: BFD-like_2Fe2S-bd_dom; FAD dependent oxidoreductase; FAD-dependent glycerol-3-phosphate dehydrogenase; G3P_DH_GlpA_su